Relations of Homo sapiens SRGN in Comparative Toxicogenomics Database, through Pathway Commons
Gene-to-gene relations here were derived automatically, often by joining two papers through a shared chemical. They need not mean that one gene acts on the other.

SRGN has its expression controlled by NAT10 [PMID 35877022].
SRGN has its state changed by AQP7 [PMID 11972053, 32406909]; AQP9 [PMID 11972053, 19341753, 32406909]; AS3MT [PMID 28537708, 32406909]; CTSL [PMID 23968587, 32406909]; GSTO1 [PMID 16930657, 32406909]; PNP [PMID 12928150, 19248796, 32406909]; SLCO1B1 [PMID 16479312, 32406909].
SRGN is affected by (-)-demecolcine [PMID 23649840]; 17beta-estradiol [PMID 20660070]; 2-palmitoylglycerol [PMID 37199045]; 3-Nitrobenzanthrone [PMID 34036453]; 5-aza-2'-deoxycytidine [PMID 17145863, 19194470]; Arsenic Trioxide [PMID 26705709]; CD437 [PMID 12958071]; Copper [PMID 20971185]; Delta(9)-tetrahydrocannabinol [PMID 32103029]; Vincristine [PMID 23649840]; aflatoxin B1 [PMID 20106945]; all-trans-retinoic acid [PMID 16604517, 33167477]; arsenite(3-) [PMID 32406909]; bathocuproine disulfonic acid [PMID 15477007]; benzo[a]pyrene [PMID 21569818, 22228805, 22316170, 27901495, 32234424, 32417428]; bisphenol A [PMID 25181051, 29275510, 30816183, 31601247, 31715268, 32145629 and 4 more]; cadmium atom [PMID 35301059]; chloropicrin [PMID 26352163, 28476498]; cobalt dichloride [PMID 19376846]; copper(II) sulfate [PMID 19549813]; crocidolite asbestos [PMID 29523930]; cyclosporin A [PMID 20106945]; cytarabine [PMID 19194470]; dexamethasone [PMID 12782123, 25047013]; diethylstilbestrol [PMID 36621641].
SRGN is affected by levonorgestrel [PMID 19074003]; methylarsonous acid [PMID 23487506]; nickel atom [PMID 24768652, 25583101]; ozone [PMID 35430440]; progesterone [PMID 20660070]; pyrrolidine dithiocarbamate [PMID 15477007]; sodium arsenite [PMID 20816728]; sulforaphane [PMID 31838189]; temozolomide [PMID 31758290]; tert-butyl hydroperoxide [PMID 15336504]; testosterone undecanoate [PMID 19074003]; tetrathiomolybdate(2-) [PMID 37290678]; trichostatin A [PMID 26705709]; valproic acid [PMID 28001369, 29154799].
SRGN is in a complex with G3BP1.